EPC2 (Homo sapiens): relations recorded in Comparative Toxicogenomics Database
Pathway Commons computed the links between genes from records about chemicals. Many just mean that two genes share a chemical or a treatment in the cited papers.

EPC2 has its expression controlled by NOG [PMID 27188386].
EPC2 has its state changed by AQP7 [PMID 11972053, 32406909]; AQP9 [PMID 11972053, 19341753, 32406909]; AS3MT [PMID 28537708, 32406909]; CTSL [PMID 23968587, 32406909]; GSTO1 [PMID 16930657, 32406909]; PNP [PMID 12928150, 19248796, 32406909]; SLCO1B1 [PMID 16479312, 32406909].
EPC2 is affected by Arsenic [PMID 25304211]; CGP 52608 [PMID 28238834]; FR900359 [PMID 37730182]; N(alpha)-methyl-L-tryptophan [PMID 31054353]; N-methyl-4-phenylpyridinium [PMID 24810058]; amiodarone [PMID 19774075]; aristolochic acid A [PMID 33212167]; arsenite(3-) [PMID 32406909]; butanal [PMID 26079696]; caffeine [PMID 35688186]; cyclosporin A [PMID 25562108]; dorsomorphin [PMID 27188386]; doxorubicin [PMID 29803840]; entinostat [PMID 27188386]; formaldehyde [PMID 20655997, 23649840]; leflunomide [PMID 28988120]; methyl methanesulfonate [PMID 23649840]; propanal [PMID 26079696]; sodium arsenite [PMID 28595984, 34032870]; sunitinib [PMID 31533062]; testosterone [PMID 33359661]; trichostatin A [PMID 15901671, 26272509, 27188386, 28542535]; urethane [PMID 28818685]; valproic acid [PMID 15901671, 21427059, 23179753, 25064622, 25979313, 27188386 and 2 more]; vorinostat [PMID 27188386].
EPC2 is in a complex with G3BP1; RORA.